Divisome-associated membrane protein Blr (blr, b4409, UniProt P56976)

Organism: Escherichia coli K-12 MG1655
General function: response to antibiotic
Specific function: Component of the cell division machinery, which is probably involved in the stabilization of the divisome under certain stress conditions.

Gene Ontology:
Function: cell cycle; cell division; cell division site; cellular response to cell envelope stress; integral component of membrane; plasma membrane; response to antibiotic